Type: protein
Organism: Homo sapiens

Targets:
1. [this protein] up-regulates the quantity of phosphonatoenolpyruvate (small molecule) by chemical modification. PMID 30193097
2. [this protein] down-regulates the quantity of oxaloacetate(2-) (small molecule) by chemical modification. PMID 30193097

Regulator: PCK1
Identifier: P35558
Protein name: Phosphoenolpyruvate carboxykinase, cytosolic [GTP]